# Inner
Organism: Homo sapiens
Source: UniProt tissue, tissue

Members (5):
ARR3, EFEMP1, PCDH15, RCBTB1, SLC38A8